EC 2.8.4.6: S-methyl-1-thioxylulose 5-phosphate methylthiotransferase (BRENDA)
MetaCyc pathways: S-methyl-5-thio-alpha-D-ribose 1-phosphate degradation II

Protein in Rhodospirillum rubrum: cupin (Q2RSU5) [Erb 2012, Warlick 2012]
Natural substrates and products in Rhodospirillum rubrum: S-methyl-1-thio-D-xylulose 5-phosphate + glutathione -> 1-deoxy-D-xylulose 5-phosphate + S-(methylsulfanyl)glutathione [Warlick 2012]
Substrates and products in Rhodospirillum rubrum: S-methyl-1-thio-D-xylulose 5-phosphate + L-dithiothreitol -> 1-deoxy-D-xylulose 5-phosphate + S-(methylsulfanyl)dithiothreitol [Erb 2012, Warlick 2012]; in vivo, acceptor is glutathione, in vitro, glutathione can be substituted by dithiothreitol or dihydrolipoate [Warlick 2012]; S-methyl-1-thio-D-xylulose 5-phosphate + dihydrolipoate -> 1-deoxy-D-xylulose 5-phosphate + S-(methylsulfanyl)dihydrolipoate [Warlick 2012]
KM in Rhodospirillum rubrum: 0.039 mM for L-dithiothreitol (pH not specified in the publication, temperature not specified in the publication) [Warlick 2012]; 0.042 mM for glutathione (pH not specified in the publication, temperature not specified in the publication) [Warlick 2012]; 0.46 mM for dihydrolipoate (pH not specified in the publication, temperature not specified in the publication) [Warlick 2012]
kcat in Rhodospirillum rubrum: 0.19 s-1 for glutathione (pH not specified in the publication, temperature not specified in the publication) [Warlick 2012]; 4.3 s-1 for dihydrolipoate (pH not specified in the publication, temperature not specified in the publication) [Warlick 2012]; 7.8 s-1 for L-dithiothreitol (pH not specified in the publication, temperature not specified in the publication) [Warlick 2012]
kcat/KM in Rhodospirillum rubrum: 4.5 mM-1 s-1 for glutathione (pH not specified in the publication, temperature not specified in the publication) [Warlick 2012]; 93 mM-1 s-1 for dihydrolipoate (pH not specified in the publication, temperature not specified in the publication) [Warlick 2012]; 200 mM-1 s-1 for L-dithiothreitol (pH not specified in the publication, temperature not specified in the publication) [Warlick 2012]
Function in Rhodospirillum rubrum: physiological function (a gene disruption strain accumulates a mixture of MTRu-5P and MTXu-5P. Existence of a link in bacterial central carbon metabolism between S-adenosylmethionine-dependent polyamine metabolism and isoprenoid biosynthesis. 5'-methylthioadenosine, which is derived from polyamine biosynthesis, is first transformed into 5-methylthio-D-ribose-1-phosphate. 5-methylthio-D-ribose-1-phosphate is further isomerized to 5-methylthio-D-ribulose-1-phosphate, which then serves as substrate for the RubisCO-like protein. Owing to the combined action of the RubisCO-like protein and the cupin protein, methanethiol is released, and the phosphorylated ketose coproduct is converted into 1-deoxy-D-xylulose 5-phosphate and further channeled into isoprenoid biosynthesis) [Erb 2012]; metabolism (an active site Cys residue displaces the enolate of 1-deoxy-D-xylulose 5-phosphate from 1-methylthio-D-xylulose 5-phosphate, generating a methyl disulfide intermediate) [Warlick 2012]; physiological function (enzyme belongs to the cupin superfamily and participates in an anaerobic salvage pathway that restores methionine from S-methyl-5'-thioadenosine) [Warlick 2012]
Variants in Rhodospirillum rubrum: C121A (inactive) [Warlick 2012]
Names used in Rhodospirillum rubrum: MTXu 5-P methylsulfurylase [Erb 2012, Warlick 2012]; Rru_A2000 [Erb 2012]

Protein in Rhodospirillum rubrum DSM 467: cupin (Q2RSU5) [Erb 2012, Warlick 2012]
Natural substrates and products in Rhodospirillum rubrum DSM 467: S-methyl-1-thio-D-xylulose 5-phosphate + glutathione -> 1-deoxy-D-xylulose 5-phosphate + S-(methylsulfanyl)glutathione [Warlick 2012]
Substrates and products in Rhodospirillum rubrum DSM 467: S-methyl-1-thio-D-xylulose 5-phosphate + L-dithiothreitol -> 1-deoxy-D-xylulose 5-phosphate + S-(methylsulfanyl)dithiothreitol [Erb 2012, Warlick 2012]; in vivo, acceptor is glutathione, in vitro, glutathione can be substituted by dithiothreitol or dihydrolipoate [Warlick 2012]; S-methyl-1-thio-D-xylulose 5-phosphate + dihydrolipoate -> 1-deoxy-D-xylulose 5-phosphate + S-(methylsulfanyl)dihydrolipoate [Warlick 2012]

References:
[Erb 2012] Erb, T.; Evans, B.; Cho, K.; Warlick, B.; Sriram, J.; Wood, B.; Imker, H.; Sweedler, J.; Tabita, F.; Gerlt, J. A RubisCO-like protein links SAM metabolism with isoprenoid biosynthesis (2012), Nat. Chem. Biol., 8, 926-932 .
[Warlick 2012] Warlick, B.; Evans, B.; Erb, T.; Ramagopal, U.; Sriram, J.; Imker, H.; Sauder, J.; Bonanno, J.; Burley, S.; Tabita, F.; Almo, S.; Sweedler, J.; Gerlt, J. 1-methylthio-d-xylulose 5-phosphate methylsulfurylase A novel route to 1-deoxy-d-xylulose 5-phosphate in Rhodospirillum rubrum (2012), Biochemistry, 51, 8324-8326 .